Pathway: riboflavin biosynthesis
Organism: Chlamydia trachomatis serovar L2b (strain UCH-1/proctitis)

Class: Cofactor biosynthesis

Sub-pathway: riboflavin from 2-hydroxy-3-oxobutyl phosphate and 5-amino-6-(D-ribitylamino)uracil
Step 1 of 2: 6,7-dimethyl-8-ribityllumazine synthase, gene ribH (CTLon_0101), UniProt B0BAI7, EC 2.5.1.78
  (2S)-2-hydroxy-3-oxobutyl phosphate + 5-amino-6-(D-ribitylamino)uracil = 6,7-dimethyl-8-(1-D-ribityl)lumazine + phosphate + 2 H2O + H(+) [RHEA:26152]
  Evidence for the pathway: by sequence model
